Pathway: ppGpp biosynthesis
Organism: Vibrio campbellii (strain ATCC BAA-1116)

Class: Purine metabolism

Sub-pathway: ppGpp from GTP
Step 2 of 2: Guanosine-5'-triphosphate,3'-diphosphate pyrophosphatase, gene gppA (VIBHAR_00339), UniProt A7MXT2, EC 3.6.1.40
  guanosine 3'-diphosphate 5'-triphosphate + H2O = guanosine 3',5'-bis(diphosphate) + phosphate + H(+) [RHEA:13073]
  Function: Catalyzes the conversion of pppGpp to ppGpp. Guanosine pentaphosphate (pppGpp) is a cytoplasmic signaling molecule which together with ppGpp controls the 'stringent response', an adaptive process that allows bacteria to respond to amino acid starvation, resulting in the coordinated regulation of numerous cellular activities.
  Evidence for the pathway: by sequence model
